RPL32P27 (Homo sapiens): relations recorded in Comparative Toxicogenomics Database

RPL32P27 is affected by acrylamide [PMID 32763439].